Organism: Homo sapiens
Location: Mitochondrion; Golgi apparatus membrane; Peripheral membrane protein; Cytoplasmic side
General function: Involved in acyl-CoA binding
Specific function: Involved in the maintenance of Golgi structure by interacting with giantin, affecting protein transport between the endoplasmic reticulum and Golgi. Involved in hormone-induced steroid biosynthesis in testicular Leydig cells
Domains: ACBP (PF00887)

Associated metabolites:
Palmityl-CoA; Heptadecanoyl CoA; Stearoyl-CoA; Eicosanoyl-CoA; Acetyl-CoA; Propionyl-CoA; Butyryl-CoA; Pentanoyl-CoA; Heptanoyl-CoA; Octanoyl-CoA; Nonanoyl-CoA; Decanoyl-CoA (n-C10:0CoA); Undecanoyl-CoA; Lauroyl-CoA; Tetracosanoyl-CoA; Crotonoyl-CoA; Glutaconyl-CoA; trans-2-Hexenoyl-CoA; (2E)-Octenoyl-CoA; (2E)-Decenoyl-CoA; (2E)-Tetradecenoyl-CoA; 3Z-dodecenoyl-CoA; (2E)-Dodecenoyl-CoA; Isobutyryl-CoA; 2-Methylhexanoyl-CoA; Isovaleryl-CoA; Pristanoyl-CoA; 2-Methylbutyryl-CoA; Acrylyl-CoA; (2E)-Hexadecenoyl-CoA; trans-Octadec-2-enoyl-CoA; Hexanoyl-CoA

Gene Ontology:
Function: acyl-coa binding; fatty acid binding; lipid binding; binding

References:
PMID 14702039, PMID 15489334, PMID 16710414, PMID 18691976, PMID 12665801, PMID 11590181

Protein: Golgi resident protein GCP60 (gene ACBD3, UniProt Q9H3P7, HMDBP11373, locus 1q42.12); also called Acyl-CoA-binding domain-containing protein 3, GOCAP1, GOLPH1, Golgi complex-associated protein 1, Golgi phosphoprotein 1, PBR- and PKA-associated protein 7, Peripheral benzodiazepine receptor-associated protein PAP7